Possible Homo sapiens genes, matched automatically to the figure's text: CAD, SOCS3, STAT4, TFEB, SMAD3, SMAD4, BAD, CCR7, FAS, SOCS5, STAT6
Possible Mus musculus genes, matched automatically to the figure's text: Hif1a, Cad, Socs3, Stat4, Tfeb, Smad3, Smad4, Bad, Ccr7, Fas, Socs5, Stat6

Caption: A| mTORC1 and mTORC2 integrate nutrient-sensing and signaling pathways to coordinate multiple biological processes. mTORC1 activates protein synthesis through S6 and eIF4E, stimulates nucleotide synthesis through CAD, and promotes mitochondrial biogenesis through PGC-1α. mTORC2 activates AKT, which inhibits apoptosis in part by phosphorylating and inactivating pro-apoptotic factors, such as BAD, BIM, and FAS. In addition, mTORC2 influences T-cell trafficking through CD62L, CCR7, and S1P1. B| T-cell differentiation requires changes in mTOR-dependent metabolic programs. Th1, Th2, Th17, and effector CD8+ T cells use glycolysis (together with amino acid and mitochondria-dependent metabolism) to meet their energy and biosynthetic demands; Treg and memory CD8+ T cells exhibit a higher dependency on lipid oxidative phosphorylation in some contexts. mTORC1 activation facilitates the generation of Th1, Th2, Th17, and effector CD8+ T cells, whereas mTORC2 activation promotes the generation of Th2 and memory CD8+ T cells. The absence of both mTORC1 and mTORC2 activity leads to iTreg cell generation. Both mTORC1 and mTORC2 contribute to Tfh cell differentiation through distinct mechanisms: mTORC1 deficiency reduces the proliferation and expression of ICOS that are necessary for Tfh cell differentiation; in contrast, mTORC2 deficiency impairs Tfh cell differentiation by inhibiting AKT activation and TCF-1 expression.
Paper: mTOR signaling at the crossroads of environmental signals and T-cell fate decisions. Hongling Huang, et al. Immunol Rev. ;295(1):15-38. PMC8101438, F2
Pathway figure: MTOR signaling pathway and its role in metabolic programs and differentiation of T-cell subsets
